Automatic matches of the figure's words to Homo sapiens gene names (unchecked): WDTC1

Caption: A pathway for the synthesis of 1,2-propanediol from glycerol. Glycerol dehydrogenase and dihydroxyacetone kinase catalyse the conversion of glycerol to dihydroxyacetone phosphate. Methylglyoxal synthase catalyses the conversion to methylglyoxal. Glycerol dehydrogenase and 1,2-propanediol oxidoreductase catalyse the conversion of methylglyoxal to 1,2-propanediol via the intermediate lactaldehyde.
Paper: Employing bacterial microcompartment technology to engineer a shell-free enzyme-aggregate for enhanced 1,2-propanediol production in Escherichia coli. Matthew J. Lee, et al. Metab Eng. 2016 Jul;36:48-56. PMC4909751, Fig. 1
Pathway figure: A pathway for the synthesis of 1,2-propanediol from glycerol
